# FlpA regulon

Organism: Lactobacillus rhamnosus GG
Source: RegPrecise 3
Regulator type: Transcription factor
Regulation mode: activator (repressor)
Size: 2 genes in 2 operons
Method: comparative genomics reconstruction; positions are relative to the first gene's start codon

Regulated operons:
- copZ. Site: AACTTGACGGCCATCAAGGT at -76 (score 6). Genes: copZ (LGG_00083): Copper chaperone.
- cadA. Site: AAATTGATCCCGGTCAAGGT at -68 (score 5.3). Genes: cadA (LGG_00082): Lead, cadmium, zinc and mercury transporting ATPase (EC:3.6.3.-).

Biological process: Heavy metal resistance
Effector: Oxygen
Regulator family: CRP
Regulator locus tag: LGG_00085
Regulog: FlpA - Lactobacillaceae
